Pathway: Amino-acid degradation
Organism: Pseudoalteromonas sp

Class: Amino-acid degradation

Member: N-acetyl-D-glutamate racemase, gene dgcA, UniProt P0DXZ2, EC 5.1.1.25
  N-acetyl-D-glutamate => N-acetyl-L-glutamate [RHEA:76499] PMID:36690779
  Cofactors: Mg(2+)
  Evidence for the pathway: curator inference (PMID:36690779)
Member: D-glutamate N-acetyltransferase, gene dgcN, UniProt P0DXZ1, EC 2.3.1.312
  D-glutamate + acetyl-CoA => N-acetyl-D-glutamate + CoA + H(+) [RHEA:76495] PMID:36690779
  D-aspartate + acetyl-CoA = N-acetyl-D-aspartate + CoA + H(+) [RHEA:76551] PMID:36690779
  D-glutamine + acetyl-CoA = N-acetyl-D-glutamine + CoA + H(+) [RHEA:76547] PMID:36690779
  Function: N-acetyltransferase involved in a deamination-independent D-glutamate degradation pathway, named the DgcN-DgcA pathway (PubMed:36690779). Catalyzes the transfer of the acetyl moiety from acetyl-CoA to D-glutamate to generate N-acetyl-D-glutamate (PubMed:36690779). Can also acetylate D-aspartate and D-glutamine, with lower efficiency (PubMed:36690779). Has low activity with D-asparagine (PubMed:36690779). Cannot use succinyl-CoA (PubMed:36690779).
  Evidence for the pathway: curator inference (PMID:36690779)
